# PLA2G3
Organism: Homo sapiens
Identifier: Q9NZ20
Protein name: Group 3 secretory phospholipase A2

Regulation collected from pathway and interaction resources:
- Signalling regulators without a cited paper, each activates PLA2G3: MAPK1, MAPK3, PLCG1, PLCG2 [Wang]
- E2F4 (Transcription factor E2F4) regulates transcription of PLA2G3 [HTRIdb; PMID 17531812]

Intercellular roles and location: ecm, extracellular, intracellular, plasma membrane, receptor, secreted, secreted enzyme